# Dynamin-like 120 kDa protein, mitochondrial (gene OPA1, UniProt O60313, HMDBP11870, locus 3q28-q29); also called Optic atrophy protein 1

Organism: Homo sapiens
EC: 3.6.5.5
Specific function: Dynamin-related GTPase required for mitochondrial fusion and regulation of apoptosis. May form a diffusion barrier for proteins stored in mitochondrial cristae. Proteolytic processing in response to intrinsic apoptotic signals may lead to disassembly of OPA1 oligomers and release of the caspase activator cytochrome C (CYCS) into the mitochondrial intermembrane space. Dynamin-like 120 kDa protein, form S1: Inactive form produced by cleavage at S1 position by OMA1 following stress conditions that induce loss of mitochondrial membrane potential, leading to negative regulation of mitochondrial fusion.

## Associated metabolites
Guanosine triphosphate; Water; Guanosine diphosphate; Phosphate

## Gene Ontology
Biological process: mitochondrial fission; negative regulation of intrinsic apoptotic signaling pathway; negative regulation of release of cytochrome c from mitochondria; neural tube closure; mitochondrial fusion; axon transport of mitochondrion; cellular senescence; inner mitochondrial membrane organization; visual perception; apoptotic process
Cellular component: mitochondrial crista; mitochondrial intermembrane space; dendrite; mitochondrial outer membrane; integral to membrane
Molecular function: GTP binding; GTPase activity; magnesium ion binding